Pathway figure: Dynamic retention
Paper: Insulin-regulated Glut4 Translocation. Paul Duffield Brewer, et al. J Biol Chem. 2014 Jun 20;289(25):17280-17298. PMC4067164, F7

Caption: Dynamic retention. Six steps account for the unique trafficking of Glut4 compared with the constitutively cycling Tf receptor. *, three of these steps are highly insulin-regulated in adipocytes, increasing 10–30-fold with insulin. i, endocytosis; there are multiple pathways for endocytosis in both fibroblasts and adipocytes, the fast (Tf receptor) pathway, and a slower (Glut4) pathway. ii, degradation; differentiation induces the expression of proteins, including sortilin, that redirect Glut4 from lysosomal degradation pathways. iii, sorting; there are two pathways for constitutive recycling from sorting endosomes in both in fibroblasts and adipocytes, the fast (Tf receptor) pathway and a slower (Glut4) recycling pathway. *iv, sequestration; differentiation induces a second recycling pathway for Glut4 in basal adipocytes, a highly regulated non-cycling/very slowly cycling pathway through GSVs (GSVseq, sequestered GSVs). Unexpectedly, insulin increases the rate constant for transfer from sorting endosomes into GSVs. *v, release; the GSVs are rapidly mobilized in response to insulin (GSVrel, released GSVs), through a process regulated by AS160. Our data and modeling suggest that AS160 may also be required for formation of GSVs. *vi, tethering/docking/fusion; GSV exocytosis is regulated by a second, AS160-independent, Akt- and PI3K-dependent mechanism.
